MNXR147364: R01537

Reaction: UDP-N-acetyl-alpha-D-galactosamine = a glycolipid
Not balanced or not checked.
Compounds:
- UDP-N-acetyl-alpha-D-galactosamine (MNXM1100890; chebi:67138), C17H25N3O17P2, charge -2, SMILES CC(=O)N[C@H]1[C@@H](OP(=O)([O-])OP(=O)([O-])OC[C@H]2O[C@@H](N3C=CC(=O)NC3=O)[C@H](O)[C@@H]2O)O[C@H](CO)[C@H](O)[C@@H]1O
- a glycolipid (MNXM4601; chebi:33563)

The same reaction in each source database:
- KEGG R01537: UDP-N-acetyl-D-galactosamine <=> Glycolipid
- ModelSEED rxn06016 (R01537): UDP-N-acetyl-D-galactosamine = Glycolipid
